outer membrane protein OmpU
KEGG ortholog K08720
Symbol: ompU

[Pathways]
  beta-Lactam resistance (map01501)
  Biofilm formation - Vibrio cholerae (map05111)

[Functional classification]
  KEGG Orthology (KO) > Brite Hierarchies > Protein families: signaling and cellular processes > Transporters
  Transporters > Other transporters > Pores ion channels

[Cross-references]
  COG: COG3203
  TC: 1.B.1.2.1

[References]
  Childers BM and Klose KE. Regulation of virulence in Vibrio cholerae: the ToxR regulon. Future Microbiol 2:335-44 (2007) doi:10.2217/17460913.2.3.335
  Sperandio V et al. Cloning and characterization of the gene encoding the OmpU outer membrane protein of Vibrio cholerae. Infect Immun 64:5406-9 (1996) PMID:8945596
